Metabolic pathways (SABIO-RK pathway) (part 12 of 16)

1966. H2O + Glutathionylspermidine <-> Reduced glutathione + Spermidine
   glutathionylspermidine amidase (EC 3.5.1.78): Trypanosoma brucei tryS (Q8IEX1)
1967. (5-L-Glutamyl)-L-amino acid <-> L-Amino acid + 5-Oxoproline
1968. NAD+ + S-(Hydroxymethyl)glutathione <-> NADH + H+ + S-Formylglutathione
   alcohol dehydrogenase (EC 1.1.1.1): Branchiostoma lanceolatum Adh3 (Q9NJC3); Danio rerio adh8b (Q7T2J4); Homo sapiens ADH5 (P11766)
   S-(hydroxymethyl)glutathione dehydrogenase (EC 1.1.1.284): Arabidopsis thaliana; Drosophila melanogaster Fdh (P46415); Homo sapiens ADH5 (P11766); Oryctolagus cuniculus
   cofactors: Zn2+
1969. H2O + O2 + 2,6-Dichlorohydroquinone <-> HCl + 2-Chloromaleylacetate
1970. NADP+ + Reduced trypanothione <-> H+ + NADPH + Oxidized trypanothione
   trypanothione-disulfide reductase (EC 1.8.1.12): Trypanosoma congolense TPR (P13110)
1971. L-Ascorbate + H2O2 <-> 2 H2O + Dehydroascorbate
   peroxidase (EC 1.11.1.7): Euphorbia characias Q6PQF2
   L-ascorbate peroxidase (EC 1.11.1.11): Pisum sativum APX1 (P48534)
   inhibitors (-): Ca2+
1972. O2 + L-Ascorbate + 1-Aminocyclopropane-1-carboxylate <-> 2 H2O + CO2 + Cyanide + Ethylene + Dehydroascorbate
   aminocyclopropanecarboxylate oxidase (EC 1.14.17.4): Malus domestica Q00985; Persea americana ACO (P19464)
   activators (+): Hydrogencarbonate
   inhibitors (-): Borate
1973. L-Ascorbate <-> L-xylo-Hexulonolactone
1974. NAD+ + 2 L-Ascorbate <-> NADH + H+ + 2 Monodehydroascorbate
   monodehydroascorbate reductase (NADH) (EC 1.6.5.4): Arabidopsis thaliana MDAR5 (P92947)
1975. O2 + 2 L-Ascorbate <-> 2 H2O + 2 L-Dehydroascorbate
1976. L-Ascorbate + H2O2 <-> 2 H2O + L-Dehydroascorbate
   L-ascorbate peroxidase (EC 1.11.1.11): Lactuca sativa; Oryza sativa APX1 (Q10N21), APX2 (Q9FE01); Spinacia oleracea
1977. O2 + 2 L-Ascorbate <-> 2 H2O + 2 Dehydroascorbate
   L-ascorbate oxidase (EC 1.10.3.3): Acremonium sp.
   cofactors: Cu2+
1978. H2O + O2 + L-Ascorbate <-> Oxalate + Threonate
1979. 4-Coumaroyl-CoA + Agmatine <-> Coenzyme A + N-(4-Guanidinobutyl)-4-hydroxycinnamide
   Acyltransferases (EC 2.3.1): Oryza sativa THT1 (Q338X7)
1980. H2O + Phosphonoacetate <-> Phosphate + Acetate
1981. Diacylglyceryl-2-aminoethylphosphonate <-> Diacylglyceryl-N-trimethyl-2-aminoethylphosphonate
1982. NAD+ + (S)-3-Hydroxyisobutyrate <-> NADH + H+ + (S)-Methylmalonate semialdehyde
   3-hydroxyisobutyrate dehydrogenase (EC 1.1.1.31): Rattus norvegicus Hibadh (P29266)
   2-hydroxymethylglutarate dehydrogenase (EC 1.1.1.291): Eubacterium barkeri
1983. meso-2,6-Diaminoheptanedioate <-> L-Lysine + CO2
   diaminopimelate decarboxylase (EC 4.1.1.20): Escherichia coli lysA (P00861); Methanocaldococcus jannaschii lysA (Q58497); Staphylococcus aureus lysA (Q5HG20); Vibrio vulnificus A0A3Q0L347
   inhibitors (-): 1,6-Diaminohexane; 1,7-Diaminoheptane; Adipate; Azelaic acid; Cadaverine; Hexanoate
   cofactors: Pyridoxal phosphate
1984. H2O + NADP+ + meso-2,6-Diaminoheptanedioate <-> H+ + NADPH + NH3 + L-2-Amino-6-oxoheptanedioate
1985. Phosphate + Uridine <-> Uracil + alpha-D-Ribose 1-phosphate
   uridine phosphorylase (EC 2.4.2.3): Mus musculus Upp2 (Q8CGR7)
   inhibitors (-): 5-Azauracil
1986. ATP + Uridine <-> ADP + UMP
   uridine kinase (EC 2.7.1.48): Homo sapiens UCK1 (Q9HA47); Mus musculus Uck1 (P52623)
1987. Uridine + dGTP <-> UMP + dGDP
1988. dATP + Uridine <-> UMP + dADP
1989. Uridine + dUTP <-> UMP + dUDP
1990. H2O + Uridine <-> Uracil + D-Ribose
   uridine nucleosidase (EC 3.2.2.3): Saccharomyces cerevisiae URH1 (Q04179)
1991. Uridine + dTTP <-> UMP + dTDP
1992. Phosphate + Uridine <-> Uracil + D-Ribose 1-phosphate
   uridine phosphorylase (EC 2.4.2.3): Homo sapiens UPP2 (O95045), UPP1 (Q16831); Mus musculus Upp2 (Q8CGR7)
   thymidine phosphorylase (EC 2.4.2.4): Homo sapiens TYMP (P19971); Mus musculus Tymp (Q99N42)
1993. Uridine + dCTP <-> UMP + dCDP
1994. GTP + Uridine <-> GDP + UMP
1995. H2O + UDP-3-O-(3-hydroxytetradecanoyl)-N-acetylglucosamine <-> Acetate + UDP-3-O-(3-hydroxytetradecanoyl)-D-glucosamine
   UDP-3-O-acyl-N-acetylglucosamine deacetylase (EC 3.5.1.108): Escherichia coli lpxC (P0A725)
   inhibitors (-): Zn2+
   cofactors: Zn2+
1996. FAD + Hexanoyl-CoA <-> FADH2 + trans-Hex-2-enoyl-CoA
   butyryl-CoA dehydrogenase (EC 1.3.8.1): Homo sapiens ACADS (P16219); Rattus norvegicus Acads (P15651)
   medium-chain-acyl-CoA dehydrogenase (EC 1.3.8.7): Homo sapiens ACADM (P11310); Rattus norvegicus Acadm (P08503)
   isovaleryl-CoA dehydrogenase (EC 1.3.8.4): Homo sapiens IVD (P26440)
   activators (+): Electron-transferring flavoprotein; Phenazine methosulfate
1997. H+ + NADPH + O2 + Loganin <-> 2 H2O + NADP+ + Secologanin
1998. NAD+ + (R)-3-Hydroxybutanoate <-> NADH + H+ + Acetoacetate
   3-hydroxybutyrate dehydrogenase (EC 1.1.1.30): Bos taurus BDH1 (Q02337); Camelus dromedarius; Homo sapiens BDH2 (Q9BUT1); Jaculus orientalis; Rattus norvegicus Bdh1 (P29147); Zoogloea ramigera
   With NAD(+) or NADP(+) as acceptor (EC 1.1.1): Haemophilus influenzae ltnD (P44979)
   activators (+): 2-Mercaptoethanol; Mg2+
   inhibitors (-): Mn2+
1999. H2O + 2-Hydroxy-6-oxo-6-phenylhexa-2,4-dienoate <-> Benzoate + 2-Hydroxy-2,4-pentadienoate
   2,6-dioxo-6-phenylhexa-3-enoate hydrolase (EC 3.7.1.8): Burkholderia cepacia bphD (Q2VLB9); Burkholderia xenovorans bphD (P47229); Burkholderia xenovorans LB400 bphD (P47229); Mycobacterium tuberculosis hsaD (P9WNH5)
   inhibitors (-): 2,4-Dihydroxy-6-oxo-6-phenylhexa-2,4-dienoate; 2-Hydroxy-3-chloro-6-oxo-6-phenylhexa-2,4-dienoate; 2-Hydroxy-4-chloro-6-oxo-6-phenylhexa-2,4-dienoate
2000. O2 + Glycolate <-> Glyoxylate + H2O2
   (S)-2-hydroxy-acid oxidase (EC 1.1.3.15): Brassica rapa subsp. chinensis; Homo sapiens; Oryza sativa; Zea mays
   cofactors: FAD; Riboflavin-5-phosphate
2001. NAD+ + Glycolate <-> NADH + H+ + Glyoxylate
   glyoxylate reductase (NADP+) (EC 1.1.1.79): Rattus norvegicus Grhpr (B0BN46); Zea mays
   D-lactate dehydrogenase (EC 1.1.1.28): Lactobacillus delbrueckii subsp. bulgaricus ldhA (P26297); Lactobacillus helveticus P30901
   glycerol-3-phosphate dehydrogenase (NAD+) (EC 1.1.1.8): Oryctolagus cuniculus GPD1 (P08507)
   glyoxylate reductase (EC 1.1.1.26): Saccharomyces cerevisiae; Spinacia oleracea; Thermococcus litoralis gyaR (Q9C4M5); Zea mays
   hydroxypyruvate reductase (EC 1.1.1.81): Hyphomicrobium methylovorum Q59463
   inhibitors (-): 1,4-Dithiothreitol
2002. NADP+ + Glycolate <-> H+ + NADPH + Glyoxylate
   glyoxylate reductase (NADP+) (EC 1.1.1.79): Arabidopsis thaliana GLYR2 (F4I907); Escherichia coli; Rattus norvegicus Grhpr (B0BN46); Saccharomyces cerevisiae; Spinacia oleracea; Zea mays
   glyoxylate reductase (EC 1.1.1.26): Zea mays
   inhibitors (-): Sulfate
2003. H2O + 1-Alkyl-2-acetyl-sn-glycero-3-phosphocholine <-> Acetate + 1-Organyl-2-lyso-sn-glycero-3-phosphocholine
   1-alkyl-2-acetylglycerophosphocholine esterase (EC 3.1.1.47): Homo sapiens PLA2G7 (Q13093)
2004. N-gamma-Acetyldiaminobutyrate <-> H2O + Ectoine
2005. D-Citramalate <-> H2O + 2-Methylmaleate
   (R)-2-methylmalate dehydratase (EC 4.2.1.35): Methanocaldococcus jannaschii leuC (P81291), leuD (Q58673)
2006. CO2 + D-Citramalate <-> H2O + Parapyruvate
2007. H2O + O2 + N1-Acetylputrescine <-> NH3 + H2O2 + N4-Acetylaminobutanal
2008. H2O + N1-Acetylputrescine <-> Acetate + Putrescine
2009. H2O + N-Acetyl-L-aspartate <-> L-Aspartate + Acetate
   aminoacylase (EC 3.5.1.14): Lactococcus lactis subsp. cremoris Q9AH13
2010. H2O + N-Acetyl-D-glucosamine 6-phosphate <-> Acetate + D-Glucosamine 6-phosphate
   N-acetylglucosamine-6-phosphate deacetylase (EC 3.5.1.25): Bacillus subtilis nagA (O34450); Escherichia coli nagA (P0AF18); Rattus norvegicus Amdhd2 (Q5BJY6)
2011. N-Acetyl-D-glucosamine 6-phosphate <-> N-Acetyl-D-mannosamine 6-phosphate
2012. O-Acetyl-L-serine + Sulfide <-> L-Cysteine + Acetate
   cystathionine beta-synthase (EC 4.2.1.22): Trypanosoma cruzi CBS5 (Q9BH24), CBS6 (Q9BKB2)
   cysteine synthase (EC 2.5.1.47): Aeropyrum pernix; Arabidopsis thaliana OASA1 (P47998), CYSD1 (Q9S6Z7), CYSC1 (Q9S757), CYSD2 (Q9SXS7); Escherichia coli cysM (P16703); Mimosa pudica; Solanum tuberosum PCAS-1 (Q76MX2), PCS-2-1 (Q9FS26), PCS-1 (Q9FS27), PCAS-2 (Q9FS29); Spinacia oleracea CYSK (P32260), Q00834, SAT1 (Q42588), CYSC (Q43153)
   cofactors: Pyridoxal phosphate
2013. H2O + 2-Hydroxy-6-oxoocta-2,4,7-trienoate <-> Acrylate + 2-Hydroxy-2,4-pentadienoate
2014. H+ + 5-Chloro-2-hydroxymuconic semialdehyde <-> Cl- + 2-Hydroxymuconate semialdehyde
2015. ATP + NH3 + Undecaprenyl-diphospho-N-acetylmuramoyl-(N-acetylglucosamine)-L-alanyl-gamma-D-glutamyl-L-lysyl-D-alanyl-D-alanine <-> ADP + Phosphate + Undecaprenyl-diphospho-N-acetylmuramoyl-(N-acetylglucosamine)-L-alanyl-D-isoglutaminyl-L-lysyl-D-alanyl-D-alanine
2016. 2-Phospho-4-(cytidine 5'-diphospho)-2-C-methyl-D-erythritol <-> CMP + 2-C-Methyl-D-erythritol 2,4-cyclodiphosphate
   2-C-methyl-D-erythritol 2,4-cyclodiphosphate synthase (EC 4.6.1.12): Arabidopsis thaliana ISPF (Q9CAK8); Escherichia coli ispF (P62617); Mycobacterium tuberculosis ispF (P9WKG5); Plasmodium falciparum IspF (P62369)
   inhibitors (-): (2Z)-2-(3,5-Dibromo-4-hydroxybenzylidene)-5,7-dimethyl-3-oxo-2,3-dihydro-5H-[1,3]thiazolo[3,2-a]pyrimidine-6-carboxylic acid; (2Z)-2-(3,5-Dibromo-4-hydroxybenzylidene)-7-methyl-3-oxo-5-(2-thienyl)-2,3-dihydro-5H-[1,3]thiazolo[3,2-a]pyrimidine-6-carboxylic acid; (R)-Ethyl-(2Z)-5-(1-benzofuran-2-yl)-2-(3,5-dibromo-4-hydroxybenzylidene)-7-methyl-3-oxo-2,3-dihydro-5H-[1,3]thiazolo[3,2-a]pyrimidine-6-carboxylate; (S)-Ethyl-(2Z)-5-(1-benzofuran-2-yl)-2-(3,5-dibromo-4-hydroxybenzylidene)-7-methyl-3-oxo-2,3-dihydro-5H-[1,3]thiazolo[3,2-a]pyrimidine-6-carboxylate; Benzyl (2Z)-2-(3,5-dibromo-4-hydroxybenzylidene)-7-methyl-3-oxo-5-(2-thienyl)-2,3-dihydro-5H-[1,3]thiazolo[3,2-a]pyrimidine-6-carboxylate; Ethyl (2Z)-2-(3,5-dibromo-4-hydroxybenzylidene)-7-methyl-3-oxo-5-(2-thienyl)-2,3-dihydro-5H-[1,3]thiazolo[3,2-a]pyrimidine-6-carboxylate; Ethyl (2Z)-2-(3,5-difluoro-4-hydroxybenzylidene)-7-methyl-3-oxo-5-(2-thienyl)-2,3-dihydro-5H-[1,3]thiazolo[3,2-a]pyrimidine-6-carboxylate; Ethyl (2Z)-2-(3-bromo-4-hydroxybenzylidene)-7-methyl-3-oxo-5-(2-thienyl)-2,3-dihydro-5H-[1,3]thiazolo[3,2-a]pyrimidine-6-carboxylate; Ethyl-(2Z)-2-(3,5-dibromo-4-hydroxybenzylidene)-5-(4-methoxyphenyl)-7-methyl-3-oxo-2,3-dihydro-5H-[1,3]thiazolo[3,2-a]pyrimidine-6-carboxylate; Ethyl-(2Z)-5-(1-benzofuran-2-yl)-2-(3,5-dibromo-4-hydroxybenzylidene)-7-methyl-3-oxo-2,3-dihydro-5H-[1,3]thiazolo[3,2-a]pyrimidine-6-carboxylate; Ethyl-(2Z)-5-(1-benzofuran-2-yl)-2-(3,5-dichloro-4-hydroxybenzylidene)-7-methyl-3-oxo-2,3-dihydro-5H-[1,3]thiazolo[3,2-a]pyrimidine-6-carboxylate
2017. N-Acetyl-O-demethylpuromycin-5'-phosphate <-> N-Acetyl-O-demethylpuromycin
2018. beta-D-Fructose 6-phosphate + ATP <-> ADP + D-Fructose 2,6-bisphosphate
2019. beta-D-Fructose 6-phosphate + ATP <-> beta-D-Fructose 1,6-bisphosphate + ADP
   6-phosphofructokinase (EC 2.7.1.11): Rattus norvegicus Pfkm (P47858); Saccharomyces cerevisiae; Trypanosoma cruzi pfk (Q4E657)
   activators (+): AMP; beta-D-Fructose 2,6-bisphosphate
   cofactors: Mg2+
2020. beta-D-Fructose 6-phosphate + ATP <-> ADP + beta-D-Fructose 2,6-bisphosphate
   6-phosphofructo-2-kinase (EC 2.7.1.105): Homo sapiens PFKFB2 (O60825); Rattus norvegicus Pfkfb1 (P07953), Pfkfb4 (P25114), Pfkfb2 (Q9JJH5)
   activators (+): 12-O-Tetradecanoylphorbol 13-acetate; Insulin
   inhibitors (-): Citrate; Phosphoenolpyruvate
2021. beta-D-Fructose 6-phosphate + D-Glyceraldehyde 3-phosphate <-> D-Xylulose 5-phosphate + D-Erythrose 4-phosphate
2022. beta-D-Fructose 6-phosphate + Diphosphate <-> beta-D-Fructose 1,6-bisphosphate + Phosphate
   diphosphate---fructose-6-phosphate 1-phosphotransferase (EC 2.7.1.90): Thermoproteus tenax pfp (G4RK16)
   cofactors: Mg2+
2023. NAD+ + D-Mannitol <-> NADH + H+ + D-Fructose
   L-iditol 2-dehydrogenase (EC 1.1.1.14): Bos taurus SORD (Q58D31); Ovis aries SORD (P07846); Rattus norvegicus Sord (P27867)
   mannitol 2-dehydrogenase (EC 1.1.1.67): Aspergillus fumigatus AFUA_4G14450 (Q4WQY4)
   activators (+): NaCl
2024. NADP+ + D-Mannitol <-> H+ + NADPH + D-Fructose
   mannitol 2-dehydrogenase (NADP+) (EC 1.1.1.138): Alternaria alternata P0C0Y4
   mannitol 2-dehydrogenase (EC 1.1.1.67): Aspergillus fumigatus AFUA_4G14450 (Q4WQY4)
2025. H2O + D-Fructose 1,6-bisphosphate <-> Phosphate + D-Fructose 6-phosphate
   fructose-bisphosphatase (EC 3.1.3.11): Bacillus subtilis fbp (Q45597); Blastocladiella emersonii; Bos taurus FBP2 (Q2KJJ9), FBP1 (Q3SZB7); Escherichia coli fbp (P0A993); Homo sapiens FBP2 (O00757), FBP1 (P09467); Malus domestica; Oncorhynchus mykiss Q90Z73; Oryctolagus cuniculus FBP1 (P00637), FBP2 (Q9N0J6); Pisum sativum Q8RW99; Rattus norvegicus Fbp1 (P19112), Fbp2 (Q9Z1N1); Ricinus communis; Salmo salar; Spinacia oleracea P14766, P22418; Sus scrofa FBP1 (P00636)
   3'(2'),5'-bisphosphate nucleotidase (EC 3.1.3.7): Mycobacterium tuberculosis cysQ (P9WKJ1)
   activators (+): 1,4-Dithiothreitol; Hg2+; Mg2+; Mn2+; Phosphenolpyruvate; Phosphoenolpyruvate
   inhibitors (-): ADP; AMP; Ca2+; Cd2+; D-Fructose 2,6-bisphosphate; Fructose 2,6-bisphosphate; Trinitrophenyl-AMP; UDP; beta-D-Fructose 2,6-bisphosphate
   cofactors: Mg2+
2026. D-Fructose 1,6-bisphosphate <-> D-Glyceraldehyde 3-phosphate + Glycerone phosphate
   fructose-bisphosphate aldolase (EC 4.1.2.13): Anoxybacillus gonensis fba (A1YZ23); Arabidopsis thaliana FBA6 (Q9SJQ9); Bacillus methanolicus fbaP (I3DTM2), fbaC (I3EBM6); Bacillus subtilis fbaA (P13243); Bos taurus; Bubalus bubalis; Ceratitis capitata; Chara foetida; Cyanophora paradoxa; Cyprinus carpio; Drosophila melanogaster; Edwardsiella ictaluri fba (O52402); Entamoeba histolytica EHI_098570 (C4LXD7); Escherichia coli fbaA (P0AB71), kbaY (P0AB74); Euglena gracilis alp (Q42728), alc (Q42729); Galdieria sulphuraria; Giardia lamblia fba (O97447); Halothece sp. PCC 7418 K9YER0; Helix pomatia; Homo sapiens ALDOA (P04075), ALDOB (P05062), ALDOC (P09972); Lactococcus lactis subsp. cremoris fbaA (A2RN46); Lactococcus lactis subsp. lactis; Lampetra japonica P53445, P53446; Leishmania mexicana ald (Q9U5N6); Magnaporthe grisea 70-15 MGG_00223 (G4NDL4); Methanocaldococcus jannaschii aroA' (Q57843); Micrococcus aerogenes; Mus musculus Aldoc (P05063), Aldoa (P05064); Mycobacterium tuberculosis fba (P9WQA3); Oryctolagus cuniculus ALDOA (P00883), ALDOB (P79226); Pagrus major; Pisum sativum P46256, P46257, Q01516, Q01517; Plasmodium falciparum FBPA (P14223); Pyrococcus furiosus fba (P58314); Rattus norvegicus Aldoa (P05065), Aldoc (P09117); Ricinus communis; Saccharomyces cerevisiae FBA1 (P14540); Scomber japonicus; Spermophilus lateralis; Spinacia oleracea P16096, P29356; Staphylococcus aureus; Sulfolobus solfataricus fbp (Q980K6); Sus scrofa; Synechocystis sp.; Thermococcus kodakaraensis fba (Q8J308); Thermoproteus tenax fba (P58315); Thermus aquaticus fba (Q9RHA2); Triticum aestivum ald (Q8VWM9); Trypanosoma brucei ALD (P07752), Tb10.70.1370 (Q38B42); Ustilago maydis; Vigna radiata; Zea mays P08440
   tagatose-bisphosphate aldolase (EC 4.1.2.40): Escherichia coli Q1R438; Lactococcus lactis subsp. cremoris Q02VC1
   activators (+): Citrate; Co2+; Mg2+
   inhibitors (-): 1-Hydroxy-2-naphthaldehyde 6-phosphate; 2,5-Anhydro-D-glucitol 1,6-bisphosphate; ADP; AMP; ATP; Ca2+; D-Fructose 2,6-bisphosphate; D-Tagatose 1,6-bisphosphate; Diphosphate; Erythrose-4-phosphate; Ethylenediaminetetraacetic acid; Magnesium chloride; Naphthyl 2,6-bisphosphate; Oxidized glutathione; Phosphate; Phosphoglycoloamidoxime; Phosphoglycolohydrazide; Phosphoglycolohydroxamate; Phosphoglycolosulfamate
   cofactors: Co2+; Zn2+
2027. beta-D-Fructose 1,6-bisphosphate <-> D-Glyceraldehyde 3-phosphate + Glycerone phosphate
   fructose-bisphosphate aldolase (EC 4.1.2.13): Oryctolagus cuniculus ALDOA (P00883); Rattus norvegicus; Saccharomyces cerevisiae
2028. beta-D-Fructose 1,6-bisphosphate + H2O <-> beta-D-Fructose 6-phosphate + Phosphate
   fructose-bisphosphatase (EC 3.1.3.11): Spinacia oleracea P14766, P22418; Synechococcus elongatus Synpcc7942_0505 (Q31QY2), fbp (Q59943)
   inhibitors (-): AMP; Fructose 2,6-bisphosphate
   cofactors: Mg2+
2029. beta-D-Glucose + (Phosphate)n <-> beta-D-Glucose 6-phosphate + (Phosphate)n
2030. O2 + beta-D-Glucose <-> H2O2 + D-Glucono-1,5-lactone
   glucose oxidase (EC 1.1.3.4): Aspergillus niger gox (P13006); Penicillium amagasakiense P81156; Phanerochaete chrysosporium
2031. ATP + beta-D-Glucose <-> ADP + beta-D-Glucose 6-phosphate
   glucokinase (EC 2.7.1.2): Rattus norvegicus
2032. NADP+ + beta-D-Glucose <-> H+ + NADPH + D-Glucono-1,5-lactone
   glucose 1-dehydrogenase (EC 1.1.1.47): Bacillus subtilis gdh (P12310); Bos taurus; Sulfolobus solfataricus gdh (O93715); Sus scrofa
   inhibitors (-): Glucose 6-phosphate
2033. NAD+ + beta-D-Glucose <-> NADH + H+ + D-Glucono-1,5-lactone
   glucose 1-dehydrogenase (EC 1.1.1.47): Anas platyrhynchos; Bacillus subtilis gdh (P12310); Bos taurus; Cavia porcellus; Columba sp.; Gallus gallus; Homo sapiens H6PD (O95479); Lagothrix lagotricha; Mus musculus H6pd (Q8CFX1); Paralabrax clathratus; Pituophis catenifer; Rattus norvegicus; Scomber scombrus; Sulfolobus solfataricus gdh (O93715); Sus scrofa
   inhibitors (-): Glucose 6-phosphate; NADPH
2034. D-Galactose 6-phosphate <-> D-Tagatose 6-phosphate
   galactose-6-phosphate isomerase (EC 5.3.1.26): Lactococcus lactis subsp. lactis
2035. GDP + D-Mannose 1-phosphate <-> Phosphate + GDPmannose
2036. GDP + D-Mannose 1-phosphate <-> Phosphate + GDP-D-mannose
   GDP-L-galactose phosphorylase (EC 2.7.7.69): Arabidopsis thaliana VTC2 (Q8RWE8), VTC5 (Q9FLP9)
2037. GTP + D-Mannose 1-phosphate <-> Diphosphate + GDPmannose
   mannose-1-phosphate guanylyltransferase (EC 2.7.7.13): Pseudomonas aeruginosa algA (P07874); Sus scrofa GMPPB (P0C5I2)
   inhibitors (-): D-Glucose 1-phosphate; GDP; GDPglucose; GMP
2038. GTP + D-Mannose 1-phosphate <-> Diphosphate + GDP-D-mannose
   mannose-1-phosphate guanylyltransferase (EC 2.7.7.13): Bos taurus GMPPB (Q2YDJ9); Pseudomonas aeruginosa algA (P07874); Sus scrofa GMPPB (P0C5I2)
   cofactors: Mg2+
2039. H2O + Trehalose 6-phosphate <-> Glucose 6-phosphate + D-Glucose
   alpha,alpha-phosphotrehalase (EC 3.2.1.93): Escherichia coli treC (P28904)
2040. H2O + Trehalose 6-phosphate <-> D-Glucose 6-phosphate + D-Glucose
   maltose-6'-phosphate glucosidase (EC 3.2.1.122): Klebsiella pneumoniae
2041. H2O + Trehalose 6-phosphate <-> Phosphate + alpha,alpha-Trehalose
   trehalose-phosphatase (EC 3.1.3.12): Saccharomyces cerevisiae TPS2 (P31688), TPS1 (Q00764)
   cofactors: Mg2+
2042. ATP + alpha-D-Glucose <-> alpha-D-Glucose 6-phosphate + ADP
   hexokinase (EC 2.7.1.1): Rattus norvegicus Hk1 (P05708), Hk2 (P27881), Hk3 (P27926); Saccharomyces cerevisiae
   glucokinase (EC 2.7.1.2): Rattus norvegicus; Saccharomyces cerevisiae
2043. alpha-D-Glucose <-> beta-D-Glucose
   aldose 1-epimerase (EC 5.1.3.3): Escherichia coli galM (P0A9C3); Homo sapiens GALM (Q96C23); Lactococcus lactis subsp. lactis
2044. alpha-D-Glucose + (Phosphate)n <-> alpha-D-Glucose 6-phosphate + (Phosphate)n
2045. NADP+ + beta-D-Glucose 6-phosphate <-> H+ + NADPH + 6-Phospho-D-glucono-1,5-lactone
   glucose-6-phosphate dehydrogenase (EC 1.1.1.49): Saccharomyces cerevisiae ZWF1 (P11412)
2046. beta-D-Glucose 6-phosphate <-> beta-D-Fructose 6-phosphate
2047. ATP + D-Tagatose 6-phosphate <-> ADP + D-Tagatose 1,6-bisphosphate
   tagatose-6-phosphate kinase (EC 2.7.1.144): Lactococcus lactis subsp. lactis
   6-phosphofructokinase (EC 2.7.1.11): Lactococcus lactis subsp. lactis pfkA (P0DOB6); Oryctolagus cuniculus PFKM (P00511)
2048. 2 H2O + alpha-Aminopropiononitrile <-> NH3 + Alanine
2049. H2O + Glycocholate <-> Glycine + 3alpha,7alpha,12alpha-Trihydroxy-5beta-cholanate
   choloylglycine hydrolase (EC 3.5.1.24): Clostridium perfringens cbh (P54965)
2050. ATP + Guanidinoacetate <-> ADP + Phosphoguanidinoacetate
2051. 2 5-Aminolevulinate <-> 2 H2O + Porphobilinogen
   porphobilinogen synthase (EC 4.2.1.24): Escherichia coli hemB (P0ACB2)
   cofactors: Zn2+
2052. 5-Aminolevulinate <-> (S)-4-Amino-5-oxopentanoate
2053. H2O + Hippurate <-> Glycine + Benzoate
2054. D-Glucose 1-phosphate + dTTP <-> Diphosphate + dTDPglucose
   UTP---glucose-1-phosphate uridylyltransferase (EC 2.7.7.9): Escherichia coli
2055. Cytidine + dTTP <-> CMP + dTDP
2056. H2O + dTTP <-> dTMP + Diphosphate
   In phosphorous-containing anhydrides (EC 3.6.1): Arabidopsis thaliana NUDT1 (Q9CA40)
   dUTP diphosphatase (EC 3.6.1.23): Leishmania major O15826
   8-oxo-dGTP diphosphatase (EC 3.6.1.55): Arabidopsis thaliana NUDT1 (Q9CA40); Escherichia coli mutT (P08337)
   ATP diphosphatase (EC 3.6.1.8): Mycobacterium smegmatis; Mycobacterium tuberculosis
   cofactors: Mg2+
2057. alpha-D-Glucose 1-phosphate + dTTP <-> Diphosphate + dTDP-D-glucose
   glucose-1-phosphate thymidylyltransferase (EC 2.7.7.24): Aneurinibacillus thermoaerophilus rmlA (Q9AGY4); Salmonella typhimurium rmlA (P26393)
   cofactors: Mg2+
2058. H2O + dTTP <-> Phosphate + dTDP
2059. dTDP-L-4-oxovancosamine <-> dTDP-L-vancosamine
2060. Aklanonic acid methyl ester <-> Aklaviketone
2061. H2O + 2-Hydroxy-6-ketononatrienedioate <-> Fumarate + 2-Hydroxy-2,4-pentadienoate
2062. (S)-2-Aceto-2-hydroxybutanoate <-> (R)-3-Hydroxy-3-methyl-2-oxopentanoate
2063. NADH + H+ + 3-Hydroxypyruvate <-> NAD+ + Glycerate
   Acting on the CH-OH group of donors (EC 1.1): Enterococcus faecalis
   L-lactate dehydrogenase (EC 1.1.1.27): Homo sapiens; Plasmodium falciparum; Toxoplasma gondii
   hydroxypyruvate reductase (EC 1.1.1.81): Blautia hydrogenotrophica hpr (C0CMQ8); Bos taurus; Hyphomicrobium methylovorum Q59463
   D-lactate dehydrogenase (EC 1.1.1.28): Lactobacillus pentosus P26298; Lactobacillus plantarum
   glyoxylate reductase (EC 1.1.1.26): Thermococcus litoralis gyaR (Q9C4M5)
   glycerate dehydrogenase (EC 1.1.1.29): Spinacia oleracea; Zea mays
   L-serine 3-dehydrogenase (NAD+) (EC 1.1.1.387): Pseudomonas aeruginosa
   inhibitors (-): Dihydroxyfumarate
2064. 3-Hydroxypyruvate <-> 2-Hydroxy-3-oxopropanoate
2065. 3-Hydroxypyruvate <-> CO2 + Glycolaldehyde
2066. ATP + dGDP <-> ADP + dGTP
   nucleoside-diphosphate kinase (EC 2.7.4.6): Acanthamoeba polyphaga mimivirus NDK (Q5UQL3); Saccharomyces cerevisiae YNK1 (P36010)
   cofactors: Mg2+
2067. ATP + dADP <-> ADP + dATP
2068. 2-Oxo acid + D-Arginine <-> D-Amino acid + 5-Guanidino-2-oxopentanoate
2069. Chorismate <-> Isochorismate
   isochorismate synthase (EC 5.4.4.2): Arabidopsis thaliana; Catharanthus roseus Q9ZPC0; Escherichia coli entC (P0AEJ2), menF (P38051)
   activators (+): 2-Mercaptoethanol
   inhibitors (-): N-Ethylmaleimide
   cofactors: Mg2+
2070. NH3 + Chorismate <-> Pyruvate + H2O + Anthranilate
   anthranilate synthase (EC 4.1.3.27): Arabidopsis thaliana ASA1 (P32068); Catharanthus roseus asa (Q9AW95); Saccharomyces cerevisiae TRP2 (P00899), TRP3 (P00937); Zea mays
   cofactors: Mg2+
2071. Chorismate <-> Prephenate
   chorismate mutase (EC 5.4.99.5): Arabidopsis thaliana; Bacillus subtilis aroH (P19080); Escherichia coli pheA (P0A9J8); Methanocaldococcus jannaschii aroQ (Q57696); Mycobacterium tuberculosis Rv1885c (P9WIB9), Rv0948c (P9WIC1); Pseudomonas aeruginosa pchB (Q51507), pheA (Q9HZ67); Solanum tuberosum; Ustilago maydis CMU1 (A0A0D1DWQ2), KWL1 (A0A1D6GNR3); Yersinia pestis pheA2 (Q7CHH5)
   activators (+): Tryptophan
   inhibitors (-): L-Phenylalanine; Phenylalanine; Prephenate; Tyrosine; ZmKWL1; endo-Oxabicyclic diacid
2072. H2O + O2 + L-Adrenaline <-> H2O2 + Methylamine + 3,4-Dihydroxymandelaldehyde
2073. H2O + O2 + L-Normetanephrine <-> NH3 + H2O2 + 3-Methoxy-4-hydroxyphenylglycolaldehyde
2074. H2O + 11H-14,15-EETA <-> 11,14,15-THETA
2075. H2O + 15H-11,12-EETA <-> 11,12,15-THETA
2076. H2O + Leukotriene A4 <-> Leukotriene B4
   leukotriene-A4 hydrolase (EC 3.3.2.6): Homo sapiens LTA4H (P09960); Mus musculus Lta4h (P24527)
   inhibitors (-): Bestatin; Hg2+; N-Ethylmaleimide; p-Chloromercuribenzoate
   cofactors: Zn2+
2077. 2 NAD+ + H2O + UDP-N-acetyl-D-galactosamine <-> 2 NADH + 2 H+ + UDP-N-acetyl-D-galactosaminuronic acid
2078. ATP + N-Acetyl-D-mannosamine <-> ADP + N-Acetyl-D-mannosamine 6-phosphate
   glucokinase (EC 2.7.1.2): Aeropyrum pernix glk (Q9YA47)
   N-acylmannosamine kinase (EC 2.7.1.60): Escherichia coli nanK (P45425); Mus musculus Nagk (Q9QZ08); Rattus norvegicus Gne (O35826)
   N-acetylglucosamine kinase (EC 2.7.1.59): Rattus norvegicus Nagk (P81799)
   inhibitors (-): N-Acetyl-D-glucosamine
2079. 2 NAD+ + H2O + UDP-N-acetyl-D-mannosamine <-> 2 NADH + 2 H+ + UDP-N-acetyl-D-mannosaminouronate
   UDP-N-acetyl-D-mannosamine dehydrogenase (EC 1.1.1.336): Escherichia coli wecC (P27829); Methanococcus maripaludis wecC (Q6LZC3)
   activators (+): K+; N-Acetylglucosamine 1-phosphate
2080. H2O + Chitin <-> Chitin + N-Acetyl-D-glucosaminide
2081. H2O + Chitin <-> N-Acetyl-D-glucosamine + Chitin
   chitinase (EC 3.2.1.14): Gallus gallus LYZ (P00698); Schistocerca gregaria H2EQQ0; Trichoderma harzianum Chit37 (B2VQD9), chit42 (P48827), chit33 (Q12713)
2082. ATP + L-N2-(2-Carboxyethyl)arginine <-> Diphosphate + AMP + Deoxyguanidinoproclavaminic acid
2083. H2O + beta-Alanyl-L-arginine <-> beta-Alanine + Arginine
   cytosol nonspecific dipeptidase (EC 3.4.13.18): Rattus norvegicus
2084. H2O + O2 + D-Arginine <-> NH3 + H2O2 + 5-Guanidino-2-oxopentanoate
   D-amino-acid oxidase (EC 1.4.3.3): Caenorhabditis elegans daao-1 (Q95XG9); Homo sapiens DAO (P14920); Sus scrofa DAO (P00371)
   cofactors: FAD
2085. 2 H2O + N2-Succinyl-L-arginine <-> CO2 + 2 NH3 + N2-Succinyl-L-ornithine
2086. H2O + 4-Guanidinobutanamide <-> NH3 + 4-Guanidinobutanoate
2087. H2O + Agmatine <-> NH3 + N-Carbamoylputrescine
   agmatine deiminase (EC 3.5.3.12): Enterococcus faecalis aguA (Q837U5); Pseudomonas aeruginosa
2088. H2O + Agmatine <-> Urea + Putrescine
   arginase (EC 3.5.3.1): Rattus norvegicus Arg1 (P07824)
   agmatinase (EC 3.5.3.11): Arabidopsis thaliana ARGAH2 (Q9ZPF5)
2089. ATP + Dimethylallyl diphosphate <-> Diphosphate + N6-(delta2-Isopentenyl)-adenosine 5'-triphosphate
   adenylate dimethylallyltransferase (ADP/ATP-dependent) (EC 2.5.1.112): Arabidopsis thaliana IPT4 (Q9SB60)
   adenylate dimethylallyltransferase (EC 2.5.1.27): Humulus lupulus
   cofactors: Mg2+
2090. Geranylgeranyl diphosphate <-> ent-Copalyl diphosphate
2091. Geranylgeranyl diphosphate <-> Diphosphate + Taxa-4(5),11(12)-diene
   taxadiene synthase (EC 4.2.3.17): Taxus brevifolia TDC1 (Q41594)
2092. Geranylgeranyl diphosphate <-> Diphosphate + Casbene
2093. Geranylgeranyl diphosphate <-> Copalyl diphosphate
2094. trans,trans-Farnesyl diphosphate <-> Diphosphate + Aristolochene
   aristolochene synthase (EC 4.2.3.9): Aspergillus terreus Ari1 (Q9UR08); Penicillium roqueforti prx2 (Q03471)
   cofactors: Mg2+
2095. trans,trans-Farnesyl diphosphate <-> Diphosphate + (+)-delta-Cadinene
2096. H2O + trans,trans-Farnesyl diphosphate <-> Diphosphate + Nerolidol
   (3S,6E)-nerolidol synthase (EC 4.2.3.48): Fragaria ananassa P0CV94; Zea mays TPS2 (Q29VN2)
2097. trans,trans-Farnesyl diphosphate <-> Diphosphate + Pentalenene
2098. H2O + trans,trans-Farnesyl diphosphate <-> Diphosphate + (1E,4S,5E,7R)-Germacra-1(10),5-dien-11-ol
   germacradienol synthase (EC 4.2.3.22): Streptomyces coelicolor
2099. H+ + NADPH + 2 trans,trans-Farnesyl diphosphate <-> NADP+ + 2 Diphosphate + Squalene
   squalene synthase (EC 2.5.1.21): Homo sapiens FDFT1 (P37268)
   inhibitors (-): Zaragozic acid C
2100. NAD+ + (Hydroxymethylphenyl)succinyl-CoA <-> NADH + H+ + Benzoylsuccinyl-CoA
2101. ATP + Dihydroxyacetone <-> Glycerone phosphate + ADP
   glycerone kinase (EC 2.7.1.29): Citrobacter freundii dhaK (P45510); Enterococcus faecalis; Klebsiella pneumoniae
   L-erythrulose 1-kinase (EC 2.7.1.209): Pectobacterium atrosepticum lerK (Q6D8V6)
   inhibitors (-): Fructose 1,6-bisphosphate; Glyceraldehyde
2102. D-Glyceraldehyde 3-phosphate <-> Glycerone phosphate
   triose-phosphate isomerase (EC 5.3.1.1): Clostridium perfringens tpiA (Q8XKU1); Deinococcus radiodurans tpiA (Q9RUP5); Entamoeba histolytica TPI (O02611); Equus caballus; Escherichia coli tpiA (P0A858); Gallus gallus TPI1 (P00940); Gemmata obscuriglobus A0A0M3KL18; Helicobacter pylori tpiA (P56076); Homo sapiens TPI1 (P60174); Mus musculus Tpi1 (P17751); Nostoc punctiforme tpiA (B2JA20); Oryctolagus cuniculus TPI1 (P00939); Oryza sativa TPI (P48494); Plasmodium falciparum TPI (Q07412); Rattus norvegicus Tpi1 (P48500); Saccharomyces cerevisiae TPI1 (P00942); Streptomyces coelicolor tpiA (Q9Z520); Sulfolobus solfataricus tpiA (Q97VM8); Trypanosoma P04789, P52270; Trypanosoma brucei brucei P04789; Trypanosoma cruzi P52270; Ustilago maydis UMAG_03299 (A0A0D1DYK6)
   activators (+): Mg2+
   inhibitors (-): 2-Phosphoglycolate; ADP; AMP; ATP; Arsenate; Glycerate 3-phosphate; Phosphoenolpyruvate; Phosphoglycolohydroxamate; sn-Glycerol 3-phosphate
2103. D-Glyceraldehyde 3-phosphate + H2O + 2 Oxidized ferredoxin <-> 2 H+ + 2 Reduced ferredoxin + 3-Phospho-D-glycerate
   glyceraldehyde-3-phosphate dehydrogenase (ferredoxin) (EC 1.2.7.6): Pyrococcus furiosus
2104. D-Glyceraldehyde 3-phosphate + H2O + NADP+ <-> H+ + NADPH + 3-Phospho-D-glycerate
   glyceraldehyde-3-phosphate dehydrogenase (NADP+) (EC 1.2.1.9): Apium graveolens Q9SNX8; Arachis hypogaea F8UX79; Clostridium acetobutylicum; Pisum sativum GAPN (P81406); Spinacia oleracea; Streptococcus mutans gapN (Q59931); Thermoproteus tenax gapN (O57693); Triticum aestivum GAPN (Q8LK61); Zea mays GPN1 (Q43272)
   enzyme (EC ): Chlamydomonas reinhardtii
   activators (+): ADP; AMP; Fructose 6-phosphate; Glucose 1-phosphate
   inhibitors (-): 2-Phosphoglycolate; 3-Aminopyridine adenine dinucleotide phosphate; 3-Phosphohydroxypyruvate; D-Erythrose 4-phosphate; Glyceraldehyde; Glycerol 2-phosphate; Hydrazine; L-Glyceraldehyde 3-phosphate; L-alpha-Glycerophosphate; Thionicotinamide adenine dinucleotide phosphate; alpha-Glycerophosphate
2105. D-Glyceraldehyde 3-phosphate + NAD+ + H2O <-> Glycerate 3-phosphate + NADH + H+
   glyceraldehyde-3-phosphate dehydrogenase (NADP+) (EC 1.2.1.9): Thermoproteus tenax gapN (O57693)
   activators (+): AMP; Glucose 1-phosphate
   inhibitors (-): NADPH
2106. D-Glyceraldehyde 3-phosphate + Phosphate + NAD+ <-> NADH + H+ + 3-Phospho-D-glyceroyl phosphate
   glyceraldehyde-3-phosphate dehydrogenase (phosphorylating) (EC 1.2.1.12): Entamoeba histolytica EHI_008200;EHI_167320;EHI_187020 (C4LVR9); Geobacillus stearothermophilus gap (P00362); Homo sapiens GAPDH (P04406); Jaculus orientalis P80534; Lactococcus lactis subsp. cremoris; Lactococcus lactis subsp. lactis; Mus musculus Gapdh (P16858); Oncorhynchus mykiss gapdh (O42259); Oryctolagus cuniculus GAPDH (P46406); Oryza sativa GAPC1 (Q0J8A4); Plasmodium falciparum; Rattus norvegicus Gapdh (P04797); Saccharomyces cerevisiae TDH2 (P00358), TDH3 (P00359), TDH1 (P00360); Spinacia oleracea; Streptococcus mutans gapC (Q8DVV3); Streptomyces arenae; Ustilago maydis GAPD (P09317); Zymomonas mobilis gap (P09316)
   glyceraldehyde-3-phosphate dehydrogenase (NAD(P)+) (phosphorylating) (EC 1.2.1.59): Bacillus subtilis gapB (O34425); Methanothermus fervidus gap (P10618); Synechocystis sp.
   glyceraldehyde-3-phosphate dehydrogenase (NADP+) (phosphorylating) (EC 1.2.1.13): Spinacia oleracea GAPB (P12860), GAPA (P19866)
   activators (+): Mg2+
   inhibitors (-): ADP; ADPribose; AMP; ATP; Phosphocreatine
2107. D-Glyceraldehyde 3-phosphate + D-Fructose 6-phosphate <-> D-Xylulose 5-phosphate + D-Erythrose 4-phosphate
   transketolase (EC 2.2.1.1): Escherichia coli tktA (P27302)
2108. D-Glyceraldehyde 3-phosphate + H2O + NADP+ <-> Glycerate 3-phosphate + H+ + NADPH
   glyceraldehyde-3-phosphate dehydrogenase (NADP+) (EC 1.2.1.9): Spinacia oleracea; Streptococcus pyogenes gapN (Q99Z67); Triticum aestivum GAPN (Q8LK61)
   activators (+): Ca2+; K+; Mg2+
   cofactors: Mg2+
2109. Methanol + O2 <-> H2O2 + Formaldehyde
2110. NAD+ + Methanol <-> NADH + H+ + Formaldehyde
   alcohol dehydrogenase (EC 1.1.1.1): Desulfovibrio gigas Q9R593; Equus caballus P00327; Homo sapiens ADH1B (P00325), ADH1C (P00326), ADH1A (P07327); Macaca mulatta ADH1A (P28469); Saimiri sciureus; Sulfolobus solfataricus adh (P39462)
   methanol dehydrogenase (EC 1.1.1.244): Bacillus methanolicus mdh (P31005), act (Q8KP10)
   cofactors: Mg2+; Zn2+
2111. D-Arabino-6-hexulose 3-phosphate <-> D-Fructose 6-phosphate
   6-phospho-3-hexuloisomerase (EC 5.3.1.27): Methylococcus capsulatus
2112. Reduced coenzyme F420 + 5,10-Methylenetetrahydromethanopterin <-> Coenzyme F420 + 5-Methyl-5,6,7,8-tetrahydromethanopterin
   5,10-methylenetetrahydromethanopterin reductase (EC 1.5.98.2): Methanopyrus kandleri mer (Q8TXY4)
2113. Coenzyme F420 + 5,10-Methylenetetrahydromethanopterin <-> Reduced coenzyme F420 + 5,10-Methenyltetrahydromethanopterin
2114. NADP+ + 3-Hydroxybutanoyl-CoA <-> H+ + NADPH + Acetoacetyl-CoA
   3-oxoacyl-[acyl-carrier-protein] reductase (EC 1.1.1.100): Homo sapiens FASN (P49327)
2115. 2 H2O + NH3 + 6 Oxidized ferredoxin <-> 7 H+ + 6 Reduced ferredoxin + Nitrite
   enzyme (EC ): Equus caballus CYCS (P00004), MB (P68082)
2116. Coenzyme F420 + Hydrogen <-> Reduced coenzyme F420
2117. Hydrogen + 5,10-Methenyltetrahydromethanopterin <-> H+ + 5,10-Methylenetetrahydromethanopterin
2118. Heme O <-> Heme A
2119. 2-Methyl-4-amino-5-hydroxymethylpyrimidine diphosphate + 4-Methyl-5-(2-phosphoethyl)-thiazole <-> Diphosphate + Thiamine monophosphate
   thiamine-phosphate diphosphorylase (EC 2.5.1.3): Arabidopsis thaliana TH1 (Q5M731); Escherichia coli thiE (P30137); Zea mays bth1 (Q2UVH9)
   inhibitors (-): ATP
2120. Oxalyl-CoA <-> CO2 + Formyl-CoA
   oxalyl-CoA decarboxylase (EC 4.1.1.8): Oxalobacter formigenes oxc (P40149)
   cofactors: Thiamine diphosphate
2121. ATP + Coenzyme A + Oxalate <-> Diphosphate + AMP + Oxalyl-CoA
2122. Oxalate <-> CO2 + Formate
   oxalate decarboxylase (EC 4.1.1.2): Bacillus subtilis oxdC (O34714)
   cofactors: Mn2+
2123. H2O + (4R,5S)-4,5,6-Trihydroxy-2,3-dioxohexanoate <-> CO2 + L-Lyxonate
2124. O2 + 9'-cis-Neoxanthin <-> Xanthoxin + C25-Allenic-apo-aldehyde
2125. 9'-cis-Neoxanthin <-> 9-cis-Violaxanthin
2126. Feruloyl-CoA <-> 5-Hydroxyferuloyl-CoA
2127. H2O + Feruloyl-CoA <-> 4-Hydroxy-3-methoxyphenyl-beta-hydroxypropionyl-CoA
2128. ATP + Coenzyme A + 5-Hydroxyferulate <-> Diphosphate + AMP + 5-Hydroxyferuloyl-CoA
   4-coumarate---CoA ligase (EC 6.2.1.12): Petroselinum crispum
2129. O2 + D-Ribulose 1,5-bisphosphate <-> 2-Phosphoglycolate + 3-Phospho-D-glycerate
   ribulose-bisphosphate carboxylase (EC 4.1.1.39): Bradyrhizobium diazoefficiens cbbS (Q9ZI33), cbbL (Q9ZI34)
2130. H2O + CO2 + D-Ribulose 1,5-bisphosphate <-> 2 3-Phospho-D-glycerate
   ribulose-bisphosphate carboxylase (EC 4.1.1.39): Amaranthus hybridus; Aphanizomenon flos-aquae; Aphanocapsa alpicola; Bradyrhizobium diazoefficiens cbbS (Q9ZI33), cbbL (Q9ZI34); Echinochloa crus-galli; Euglena gracilis rbcL (P00878), RBCS (P16881); Glycine max; Helianthus maximus; Medicago sativa; Nicotiana tabacum rbcL (P00876), RBCS (P69249); Panicum milioides; Petroselinum crispum; Plectonema boryanum; Polypodium aureum; Portulaca oleracea; Rhodobacter sphaeroides cbbL (P27997), cbbS (P27998); Rhodospirillum rubrum; Setaria italica; Solanum lycopersicum; Sorghum bicolor; Spinacia oleracea; Synechococcus elongatus cbbS (Q31NB2), cbbL (Q31NB3), raf1 (Q31Q05); Synechococcus sp. cbbL (P00880), cbbS (P04716); Synechocystis sp. cbbL (P54205), cbbS (P54206); Xanthobacter flavus cbbL (P23011), cbbS (P23012); Zea mays rbcL (P00874), RBCS (P05348)
   inhibitors (-): O2; Phosphate
   cofactors: Mg2+; Mn2+
2131. NAD+ + H2O + 2-Hydroxy-5-methyl-cis,cis-muconic semialdehyde <-> NADH + H+ + 2-Hydroxy-5-methyl-cis,cis-muconate
2132. H2O + 2-Hydroxy-5-methyl-cis,cis-muconic semialdehyde <-> Formate + 2-Hydroxy-cis-hex-2,4-dienoate
2133. Prostaglandin A2 <-> Prostaglandin C2
2134. D-Tagatose 1,6-bisphosphate <-> D-Glyceraldehyde 3-phosphate + Glycerone phosphate
   tagatose-bisphosphate aldolase (EC 4.1.2.40): Escherichia coli fbaA (P0AB71), kbaY (P0AB74), gatY (P0C8J6), gatZ (P0C8J8), kbaZ (P0C8K0), Q1R438; Lactococcus lactis subsp. cremoris Q02VC1; Lactococcus lactis subsp. lactis
   fructose-bisphosphate aldolase (EC 4.1.2.13): Escherichia coli
   inhibitors (-): Magnesium chloride; NaCl
2135. H2O + IMP <-> D-Ribose 5-phosphate + Hypoxanthine
2136. H2O + IMP <-> Phosphate + Inosine
   5'-nucleotidase (EC 3.1.3.5): Bos taurus NT5E (Q05927); Homo sapiens NT5C2 (P49902), NT5C1B (Q96P26), NT5C1A (Q9BXI3), NT5C3A (Q9H0P0); Mus musculus Nt5c2 (Q3V1L4); Rattus norvegicus Nt5c3b (Q6AYP7)
   activators (+): Mg2+; Na+
   inhibitors (-): ADP; ATP